# ErbB signaling pathway - Homo sapiens (human)
KEGG pathway hsa04012
Organism: Homo sapiens (human) (Eukaryotes > Animals > Mammals > Primates)
Class: Environmental Information Processing > Signal transduction

The ErbB family of receptor tyrosine kinases (RTKs) couples binding of extracellular growth factor ligands to intracellular signaling pathways regulating diverse biologic responses, including proliferation, differentiation, cell motility, and survival. Ligand binding to the four closely related members of this RTK family -epidermal growth factor receptor (EGFR, also known as ErbB-1 or HER1), ErbB-2 (HER2), ErbB-3 (HER3), and ErbB-4 (HER4)-induces the formation of receptor homo- and heterodimers and the activation of the intrinsic kinase domain, resulting in phosphorylation on specific tyrosine residues (pY) within the cytoplasmic tail. Signaling effectors containing binding pockets for pY-containing peptides are recruited to activated receptors and induce the various signaling pathways. The Shc- and/or Grb2-activated mitogen-activated protein kinase (MAPK) pathway is a common target downstream of all ErbB receptors. Similarly, the phosphatidylinositol-3-kinase (PI-3K) pathway is directly or indirectly activated by most ErbBs. Several cytoplasmic docking proteins appear to be recruited by specific ErbB receptors and less exploited by others. These include the adaptors Crk, Nck, the phospholipase C gamma (PLCgamma), the intracellular tyrosine kinase Src, or the Cbl E3 ubiquitin protein ligase.

Interactions and regulation:
* Key: -> activation, -| inhibition, => induced expression, =| repressed expression, --- binding, -+- dissociation, ..> indirect effect, -/- lost interaction, ... state change.
* EGF -> EGFR
* EGFR -> PLCG1/PLCG2; STAT5A/STAT5B; CRK/CRKL; SHC2 group (SHC2, SHC4, SHC3, SHC1) (phosphorylation)
* EGFR -> SRC; GRB2
* PLCG1/PLCG2 is linked to CAMK2A group (CAMK2A, CAMK2B, CAMK2D, CAMK2G) via D-myo-Inositol 1,4,5-trisphosphate
* PLCG1/PLCG2 is linked to PRKCA/PRKCB/PRKCG via Diacylglycerol
* SRC -> PTK2 (phosphorylation)
* CRK/CRKL -> ABL1/ABL2
* SHC2 group -> GRB2
* GRB2 -> SOS1/SOS2
* SOS1/SOS2 -> HRAS/KRAS/NRAS
* HRAS/KRAS/NRAS -> ARAF/RAF1/BRAF
* ARAF/RAF1/BRAF -> MAP2K1/MAP2K2 (phosphorylation)
* MAP2K1/MAP2K2 -> MAPK1/MAPK3 (phosphorylation)
* MAPK1/MAPK3 -> MYC; ELK1 (phosphorylation)
* GRB2 -> GAB1
* GAB1 -> PIK3CA group (PIK3CA, PIK3CB, PIK3CD, PIK3R1, PIK3R2, PIK3R3, P3R3URF-PIK3R3)
* PIK3CA group is linked to AKT3/AKT1/AKT2 via Phosphatidylinositol-3,4,5-trisphosphate
* AKT3/AKT1/AKT2 -> MTOR (phosphorylation)
* AKT3/AKT1/AKT2 -| BAD; GSK3B; CDKN1B; CDKN1A (phosphorylation)
* MTOR -> RPS6KB1/RPS6KB2 (phosphorylation)
* MTOR -| EIF4EBP1 (phosphorylation)
* EGFR -> PLCG1/PLCG2; CBL/CBLB; STAT5A/STAT5B; CRK/CRKL (phosphorylation)
* EGFR -> SRC; GRB2
* EGFR ..> NCK1/NCK2
* NCK1/NCK2 -> PAK4 group (PAK4, PAK1, PAK2, PAK3, PAK6, PAK5, BUB1B-PAK6)
* PAK4 group ..> MAP2K7/MAP2K4
* MAP2K7/MAP2K4 -> MAPK8/MAPK9/MAPK10 (phosphorylation)
* MAPK8/MAPK9/MAPK10 -> JUN; ELK1 (phosphorylation)
* TGFA -> EGFR
* AREG -> EGFR
* BTC -> EGFR; ERBB4
* ERBB4 -> SHC2 group (phosphorylation)
* ERBB4 -> GRB2; PIK3CA group
* ERBB4 -> STAT5A/STAT5B (phosphorylation)
* HBEGF -> EGFR; ERBB4
* EREG -> EGFR; ERBB4
* ERBB2 -> SHC2 group (phosphorylation)
* ERBB2 -> GRB2
* NRG1 -> ERBB3; ERBB4
* ERBB3 -> PIK3CA group
* NRG2 -> ERBB3; ERBB4
* the complex of ERBB3 + ERBB2 -> SHC2 group (phosphorylation)
* the complex of ERBB3 + ERBB2 -> GRB2
* NRG3 -> ERBB4
* NRG4 -> ERBB4
* the complex of ERBB4 + ERBB2 -> SHC2 group (phosphorylation)
* the complex of ERBB4 + ERBB2 -> GRB2; PIK3CA group

Genes:
* AKT3 (10000): AKT serine/threonine kinase 3 [K04456; EC 2.7.11.1]
* CDKN1A (1026): cyclin dependent kinase inhibitor 1A [K06625]
* CDKN1B (1027): cyclin dependent kinase inhibitor 1B [K06624]
* PAK4 (10298): p21 (RAC1) activated kinase 4 [K05734; EC 2.7.11.1]
* BUB1B-PAK6 (106821730): BUB1B-PAK6 readthrough [K05735; EC 2.7.11.1]
* NRG3 (10718): neuregulin 3 [K05457]
* P3R3URF-PIK3R3 (110117499): P3R3URF-PIK3R3 readthrough [K02649]
* CRK (1398): CRK proto-oncogene, adaptor protein [K04438]
* CRKL (1399): CRK like proto-oncogene, adaptor protein [K04438]
* NRG4 (145957): neuregulin 4 [K05458]
* HBEGF (1839): heparin binding EGF like growth factor [K08523]
* EGF (1950): epidermal growth factor [K04357]
* EGFR (1956): epidermal growth factor receptor [K04361; EC 2.7.10.1]
* EIF4EBP1 (1978): eukaryotic translation initiation factor 4E binding protein 1 [K07205]
* ELK1 (2002): ETS transcription factor ELK1 [K04375]
* ERBB2 (2064): erb-b2 receptor tyrosine kinase 2 [K05083; EC 2.7.10.1]
* ERBB3 (2065): erb-b2 receptor tyrosine kinase 3 [K05084; EC 2.7.10.1]
* ERBB4 (2066): erb-b2 receptor tyrosine kinase 4 [K05085; EC 2.7.10.1]
* EREG (2069): epiregulin [K09784]
* AKT1 (207): AKT serine/threonine kinase 1 [K04456; EC 2.7.11.1]
* AKT2 (208): AKT serine/threonine kinase 2 [K04456; EC 2.7.11.1]
* MTOR (2475): mechanistic target of rapamycin kinase [K07203; EC 2.7.11.1]
* ABL1 (25): ABL proto-oncogene 1, non-receptor tyrosine kinase [K06619; EC 2.7.10.2]
* GAB1 (2549): GRB2 associated binding protein 1 [K09593]
* SHC2 (25759): SHC adaptor protein 2 [K06279, K17447]
* ABL2 (27): ABL proto-oncogene 2, non-receptor tyrosine kinase [K08887; EC 2.7.10.2]
* GRB2 (2885): growth factor receptor bound protein 2 [K04364]
* GSK3B (2932): glycogen synthase kinase 3 beta [K03083; EC 2.7.11.26]
* NRG1 (3084): neuregulin 1 [K05455]
* HRAS (3265): HRas proto-oncogene, GTPase [K02833]
* ARAF (369): A-Raf proto-oncogene, serine/threonine kinase [K08845; EC 2.7.11.1]
* JUN (3725): Jun proto-oncogene, AP-1 transcription factor subunit [K04448]
* AREG (374): amphiregulin [K09782]
* KRAS (3845): KRAS proto-oncogene, GTPase [K07827]
* SHC4 (399694): SHC adaptor protein 4 [K06279, K17449]
* MYC (4609): MYC proto-oncogene, bHLH transcription factor [K04377]
* NCK1 (4690): NCK adaptor protein 1 [K07365]
* NRAS (4893): NRAS proto-oncogene, GTPase [K07828]
* PAK1 (5058): p21 (RAC1) activated kinase 1 [K04409; EC 2.7.11.1]
* PAK2 (5062): p21 (RAC1) activated kinase 2 [K04410; EC 2.7.11.1]
* PAK3 (5063): p21 (RAC1) activated kinase 3 [K05733; EC 2.7.11.1]
* PIK3CA (5290): phosphatidylinositol-4,5-bisphosphate 3-kinase catalytic subunit alpha [K00922; EC 2.7.1.153]
* PIK3CB (5291): phosphatidylinositol-4,5-bisphosphate 3-kinase catalytic subunit beta [K00922; EC 2.7.1.153]
* PIK3CD (5293): phosphatidylinositol-4,5-bisphosphate 3-kinase catalytic subunit delta [K00922; EC 2.7.1.153]
* PIK3R1 (5295): phosphoinositide-3-kinase regulatory subunit 1 [K02649]
* PIK3R2 (5296): phosphoinositide-3-kinase regulatory subunit 2 [K02649]
* PLCG1 (5335): phospholipase C gamma 1 [K01116; EC 3.1.4.11]
* SHC3 (53358): SHC adaptor protein 3 [K06279, K17448]
* PLCG2 (5336): phospholipase C gamma 2 [K05859; EC 3.1.4.11]
* PRKCA (5578): protein kinase C alpha [K02677; EC 2.7.11.13]
* PRKCB (5579): protein kinase C beta [K02677, K19662; EC 2.7.11.13, 2.7.11.13]
* PRKCG (5582): protein kinase C gamma [K02677, K19663; EC 2.7.11.13, 2.7.11.13]
* MAPK1 (5594): mitogen-activated protein kinase 1 [K04371; EC 2.7.11.24]
* MAPK3 (5595): mitogen-activated protein kinase 3 [K04371; EC 2.7.11.24]
* MAPK8 (5599): mitogen-activated protein kinase 8 [K04440; EC 2.7.11.24]
* MAPK9 (5601): mitogen-activated protein kinase 9 [K04440; EC 2.7.11.24]
* MAPK10 (5602): mitogen-activated protein kinase 10 [K04440; EC 2.7.11.24]
* MAP2K1 (5604): mitogen-activated protein kinase kinase 1 [K04368; EC 2.7.12.2]
* MAP2K2 (5605): mitogen-activated protein kinase kinase 2 [K04369; EC 2.7.12.2]
* MAP2K7 (5609): mitogen-activated protein kinase kinase 7 [K04431; EC 2.7.12.2]
* PAK6 (56924): p21 (RAC1) activated kinase 6 [K05735; EC 2.7.11.1]
* PAK5 (57144): p21 (RAC1) activated kinase 5 [K05736; EC 2.7.11.1]
* BAD (572): BCL2 associated agonist of cell death [K02158]
* PTK2 (5747): protein tyrosine kinase 2 [K05725; EC 2.7.10.2]
* RAF1 (5894): Raf-1 proto-oncogene, serine/threonine kinase [K04366; EC 2.7.11.1]
* RPS6KB1 (6198): ribosomal protein S6 kinase B1 [K04688; EC 2.7.11.1]
* RPS6KB2 (6199): ribosomal protein S6 kinase B2 [K04688; EC 2.7.11.1]
* MAP2K4 (6416): mitogen-activated protein kinase kinase 4 [K04430; EC 2.7.12.2]
* SHC1 (6464): SHC adaptor protein 1 [K06279]
* SOS1 (6654): SOS Ras/Rac guanine nucleotide exchange factor 1 [K03099]
* SOS2 (6655): SOS Ras/Rho guanine nucleotide exchange factor 2 [K03099]
* SRC (6714): SRC proto-oncogene, non-receptor tyrosine kinase [K05704; EC 2.7.10.2]
* BRAF (673): B-Raf proto-oncogene, serine/threonine kinase [K04365; EC 2.7.11.1]
* STAT5A (6776): signal transducer and activator of transcription 5A [K11223]
* STAT5B (6777): signal transducer and activator of transcription 5B [K11224]
* BTC (685): betacellulin [K09783]
* TGFA (7039): transforming growth factor alpha [K08774]
* CAMK2A (815): calcium/calmodulin dependent protein kinase II alpha [K04515; EC 2.7.11.17]
* CAMK2B (816): calcium/calmodulin dependent protein kinase II beta [K04515; EC 2.7.11.17]
* CAMK2D (817): calcium/calmodulin dependent protein kinase II delta [K04515; EC 2.7.11.17]
* CAMK2G (818): calcium/calmodulin dependent protein kinase II gamma [K04515; EC 2.7.11.17]
* NCK2 (8440): NCK adaptor protein 2 [K07365, K19862]
* PIK3R3 (8503): phosphoinositide-3-kinase regulatory subunit 3 [K02649]
* CBL (867): Cbl proto-oncogene [K04707; EC 2.3.2.27]
* CBLB (868): Cbl proto-oncogene B [K04707, K22517; EC 2.3.2.27, 2.3.2.27]
* NRG2 (9542): neuregulin 2 [K05456]

Compounds on the reference map, across all species:
Calcium cation; Diacylglycerol; D-myo-Inositol 1,4,5-trisphosphate; Phosphatidylinositol-3,4,5-trisphosphate

Network elements:
* EGF-ERBB2-RAS-ERK signaling pathway (N00021): EGF -> (ERBB2+EGFR) -> GRB2 -> SOS -> RAS -> RAF -> MEK -> ERK
* TGFA-EGFR-PI3K signaling pathway (N00231): TGFA -> EGFR -> PI3K -> PIP3 -> AKT -> MTOR
* NRG-ERBB4-PI3K signaling pathway (N01163): NRG -> ERBB4 -> PI3K -> PIP3 -> AKT
* NRG-ERBB2/ERBB3 pathway (RAS-ERK signaling) (N01874): NRG -- ERBB3 -- ERBB2 -> (SHC+GRB2) -> SOS -> RAS -> RAF -> MEK -> ERK
* NRG-ERBB2/ERBB3 pathway (P13K signaling) (N01875): NRG -- ERBB3 -- ERBB2 -> PI3K -> PIP3 -> AKT -> MTOR
* ERBB4 mutation to GF-RTK-PI3K signaling pathway (N01877): NRG // ERBB4*

Drugs:
* Gefitinib (JP18/USAN/INN); Everolimus (JAN/USAN/INN); Bosutinib (USAN); Trastuzumab (USAN/INN); Canertinib dihydrochloride (USAN); Cetuximab (USAN/INN); Dasatinib (JAN/INN); Erlotinib hydrochloride (JAN/USAN); Lapatinib ditosylate (USAN); Mubritinib (USAN/INN); Masoprocol (USAN/INN); Panitumumab (USAN/INN); Pelitinib (USAN/INN); Pertuzumab (USAN/INN); Temsirolimus (JAN/USAN/INN); Sorafenib tosylate (USAN); Vandetanib (JAN/USAN/INN); Nilotinib hydrochloride hydrate (JAN); Dasatinib (USAN); Lapuleucel-T (USAN); Erlotinib (INN); Lapatinib (INN); Tozasertib (USAN); Tozasertib lactate (USAN); Sorafenib (USAN/INN); Neratinib (USAN/INN); Nilotinib (USAN/INN); Rindopepimut (USAN); Saracatinib (USAN/INN); Saracatinib difumarate (USAN); Selumetinib (USAN/INN); Varlitinib (USAN/INN); Varlitinib tosylate (USAN); Afatinib (USAN/INN); Bosutinib hydrate (JAN); Afatinib dimaleate (USAN); Dacomitinib (INN); Trastuzumab emtansine (USAN/INN); Vemurafenib (JAN/USAN/INN); Necitumumab (USAN/INN); Selumetinib sulfate (JAN/USAN); Zalutumumab (USAN/INN); Dabrafenib (USAN); Dabrafenib mesylate (USAN); Trametinib (USAN); Trametinib dimethyl sulfoxide (JAN/USAN); Cobimetinib (USAN/INN); Pimasertib (USAN/INN); Margetuximab (USAN/INN); Pimasertib hydrochloride (USAN); Dacomitinib (USAN); Cobimetinib fumarate (USAN); Osimertinib mesylate (USAN); Rociletinib (USAN/INN); Olmutinib (USAN/INN); Neratinib maleate; Istiratumab (USAN/INN); Naquotinib (USAN/INN); Encorafenib (JAN/USAN/INN); Olmutinib hydrochloride (USAN); Tucatinib (USAN/INN); Lumretuzumab (USAN/INN); Lifirafenib (USAN/INN); Lifirafenib maleate (USAN); Nazartinib (USAN/INN); Nazartinib mesylate (USAN); Trastuzumab deruxtecan (USAN/INN); Mirdametinib (USAN); Duligotuzumab (USAN); Seribantumab (USAN/INN); Cetuximab sarotalocan (USAN/INN); Cetuximab sarotalocan sodium (genetical recombination) (JAN); Paxalisib (USAN/INN); Serclutamab (USAN/INN); Serclutamab talirine (USAN/INN); Mobocertinib succinate (JAN); Lazertinib (USAN/INN); Zenocutuzumab (USAN/INN); Mobocertinib (USAN/INN); Zanidatamab (USAN/INN); Patritumab deruxtecan (USAN/INN); Patritumab (USAN/INN); Poziotinib (USAN/INN); Poziotinib hydrochloride (USAN); Runimotamab (USAN/INN); Lazertinib mesylate (USAN); Aumolertinib (USAN/INN); Aumolertinib mesylate (USAN); Fepixnebart (USAN); Petosemtamab (USAN/INN); Nilotinib hydrochloride dihydrate (JAN); Tuxobertinib (USAN/INN); Sunvozertinib (USAN/INN); Avutometinib (USAN/INN); Avutometinib potassium (USAN); Tigozertinib (USAN); Pebezertinib (USAN); Zongertinib (JAN/USAN/INN); Claturafenib (USAN); Firmonertinib (USAN/INN); Firmonertinib mesylate (USAN); Nilotinib D-tartrate (USAN); Nedometinib (USAN/INN); Izalontamab (USAN/INN); Zipalertinib (JAN/USAN/INN); Polfurmetinib (USAN); Sevabertinib (USAN); Sevabertinib hydrate (JAN); Mosperafenib (USAN/INN); Plixorafenib (USAN/INN); Mifanertinib (INN); Tunlametinib (INN)

Related pathways:
* MAPK signaling pathway; Calcium signaling pathway; Cell cycle; mTOR signaling pathway; PI3K-Akt signaling pathway; Pancreatic cancer; Endometrial cancer; Glioma; Non-small cell lung cancer

References:
* Marmor MD et al. Signal transduction and oncogenesis by ErbB/HER receptors. Int J Radiat Oncol Biol Phys 58:903-13 (2004) doi:10.1016/j.ijrobp.2003.06.002
* Yarden Y and Sliwkowski MX. Untangling the ErbB signalling network. Nat Rev Mol Cell Biol 2:127-37 (2001) doi:10.1038/35052073
* Citri A and Yarden Y. EGF-ERBB signalling: towards the systems level. Nat Rev Mol Cell Biol 7:505-16 (2006) doi:10.1038/nrm1962
* Scaltriti M and Baselga J. The epidermal growth factor receptor pathway: a model for targeted therapy. Clin Cancer Res 12:5268-72 (2006) doi:10.1158/1078-0432.CCR-05-1554
* Normanno N et al. Epidermal growth factor receptor (EGFR) signaling in cancer. Gene 366:2-16 (2006) doi:10.1016/j.gene.2005.10.018
* Holbro T and Hynes NE. ErbB receptors: directing key signaling networks throughout life. Annu Rev Pharmacol Toxicol 44:195-217 (2004) doi:10.1146/annurev.pharmtox.44.101802.121440
* Liang J and Slingerland JM. Multiple roles of the PI3K/PKB (Akt) pathway in cell cycle progression. Cell Cycle 2:339-45 (2003) doi:10.4161/cc.2.4.433
* Hynes NE and Lane HA. ERBB receptors and cancer: the complexity of targeted inhibitors. Nat Rev Cancer 5:341-54 (2005) doi:10.1038/nrc1609
* Oda K et al. A comprehensive pathway map of epidermal growth factor receptor signaling. Mol Syst Biol 1:2005.0010 (2005) doi:10.1038/msb4100014
* Schulze WX et al. Phosphotyrosine interactome of the ErbB-receptor kinase family. Mol Syst Biol 1:2005.0008 (2005) doi:10.1038/msb4100012
* Olayioye MA et al. The ErbB signaling network: receptor heterodimerization in development and cancer. EMBO J 19:3159-67 (2000) doi:10.1093/emboj/19.13.3159
* McCarty JH. The Nck SH2/SH3 adaptor protein: a regulator of multiple intracellular signal transduction events. PMID:9872057
* Clark DE et al. ERBB4/HER4 potentiates STAT5A transcriptional activity by regulating novel STAT5A serine phosphorylation events. J Biol Chem 280:24175-80 (2005) doi:10.1074/jbc.M414044200
* Muthuswamy SK et al. Controlled dimerization of ErbB receptors provides evidence for differential signaling by homo- and heterodimers. Mol Cell Biol 19:6845-57 (1999) doi:10.1128/MCB.19.10.6845
* Hashimoto Y et al. Phosphorylation of CrkII adaptor protein at tyrosine 221 by epidermal growth factor receptor. J Biol Chem 273:17186-91 (1998) PMID:9642287
